Relations of Homo sapiens IDI1 in HumanCyc, through Pathway Commons
These relations were computed from reaction records, so a cited paper may support only one of the underlying steps.

IDI1 catalyses a step that precedes the step catalysed by TRIT1 [PMID 8806705, 11111046, 15870694, 24126054, 24901367, 25261850].